Reaction catalysed:
- a ribonucleoside 5'-triphosphate + H2O = a ribonucleoside 5'-phosphate + diphosphate + H(+)
- a 2'-deoxyribonucleoside 5'-triphosphate + H2O = a 2'-deoxyribonucleoside 5'-phosphate + diphosphate + H(+)
Rhea reactions: dUTP + H2O = dUMP + diphosphate + H(+) (RHEA:10248); ATP + H2O = AMP + diphosphate + H(+) (RHEA:14245); dCTP + H2O = dCMP + diphosphate + H(+) (RHEA:22636); a ribonucleoside 5'-triphosphate + H2O = a ribonucleoside 5'-phosphate + diphosphate + H(+) (RHEA:23996); CTP + H2O = CMP + diphosphate + H(+) (RHEA:27762); dATP + H2O = dAMP + diphosphate + H(+) (RHEA:28334); dITP + H2O = dIMP + diphosphate + H(+) (RHEA:28342); dGTP + H2O = dGMP + diphosphate + H(+) (RHEA:28362); dTTP + H2O = dTMP + diphosphate + H(+) (RHEA:28534); XTP + H2O = XMP + diphosphate + H(+) (RHEA:28610); GTP + H2O = GMP + diphosphate + H(+) (RHEA:29391); UTP + H2O = UMP + diphosphate + H(+) (RHEA:29395); ITP + H2O = IMP + diphosphate + H(+) (RHEA:29399); a 2'-deoxyribonucleoside 5'-triphosphate + H2O = a 2'-deoxyribonucleoside 5'-phosphate + diphosphate + H(+) (RHEA:44644)
Cofactors recorded on its proteins: a divalent metal cation (412), Mg(2+) (45), Zn(2+) (10), Co(2+) (3), Mn(2+) (2)
Pathways recorded on its proteins:
- Purine metabolism (3)

Swiss-Prot proteins (472 in 426 organisms):
- Acaryochloris marina (strain MBIC 11017): AM1_1059 (B0C1T2)
- Acetivibrio thermocellus (strain ATCC 27405 / DSM 1237 / JCM 9322 / NBRC 103400 / NCIMB 10682 / NRRL B-4536 / VPI 7372) (Clostridium thermocellum): Cthe_0087 (A3DBJ9)
- Acholeplasma laidlawii (strain PG-8A): ACL_1383 (A9NE14)
- Acinetobacter baylyi (strain ATCC 33305 / BD413 / ADP1): ACIAD0829 (Q6FDX8), ACIAD1930 (Q6FB05)
- Acinetobacter phage SH-Ab 15497: SHab15497_00040 (A0A2H5BHG5)
- Agathobacter rectalis (strain ATCC 33656 / DSM 3377 / JCM 17463 / KCTC 5835 / VPI 0990) (Eubacterium rectale): EUBREC_3290 (C4ZDP0)
- Agrobacterium fabrum (strain C58 / ATCC 33970) (Agrobacterium tumefaciens (strain C58)): maf1 (Q8UHX5), maf2 (Q8UJC6)
- Akkermansia muciniphila (strain ATCC BAA-835 / DSM 22959 / JCM 33894 / BCRC 81048 / CCUG 64013 / CIP 107961 / Muc): Amuc_0586 (B2UPE6)
- Albidiferax ferrireducens (strain ATCC BAA-621 / DSM 15236 / T118) (Rhodoferax ferrireducens): Rfer_2081 (Q21WP7)
- Alcanivorax borkumensis (strain ATCC 700651 / DSM 11573 / NCIMB 13689 / SK2): ABO_0533 (Q0VS67)
- Aliivibrio fischeri (strain ATCC 700601 / ES114) (Vibrio fischeri): VF_0375 (Q5E7X6)
- Alkalilimnicola ehrlichii (strain ATCC BAA-1101 / DSM 17681 / MLHE-1): Mlg_0408 (Q0ABM5)
- Alkaliphilus metalliredigens (strain QYMF): Amet_2288 (A6TQH7)
- Alkaliphilus oremlandii (strain OhILAs) (Clostridium oremlandii (strain OhILAs)): Clos_1767 (A8MHM5)
- Anaeromyxobacter dehalogenans (strain 2CP-C): Adeh_2502 (Q2IKU4)
- Anaeromyxobacter dehalogenans (strain ATCC BAA-258 / DSM 21875 / 2CP-1): A2cp1_1450 (B8JH92)
- Anaeromyxobacter sp. (strain Fw109-5): Anae109_1366 (A7HA27)
- Anaeromyxobacter sp. (strain K): AnaeK_1353 (B4UJ23)
- Anaplasma marginale (strain Florida): AMF_588 (B9KIX1)
- Anaplasma marginale (strain St. Maries): AM793 (Q5PAF5)
- Anaplasma phagocytophilum (strain HZ): APH_0396 (Q2GKV0)
- Aquifex aeolicus (strain VF5): aq_1718 (O67613)
- Aromatoleum aromaticum (strain DSM 19018 / LMG 30748 / EbN1) (Azoarcus sp. (strain EbN1)): AZOSEA22460 (Q5P2U3)
- Bacillus anthracis: maf (Q81LD6)
- Bacillus anthracis (strain A0248): maf (C3P9E0)
- Bacillus anthracis (strain CDC 684 / NRRL 3495): maf (C3L6Y6)
- Bacillus cereus (strain 03BB102): maf (C1ETQ1)
- Bacillus cereus (strain AH187): maf (B7HQL2)
- Bacillus cereus (strain AH820): maf (B7JQ48)
- Bacillus cereus (strain ATCC 10987 / NRS 248): maf (Q72ZX1)
- Bacillus cereus (strain ATCC 14579 / DSM 31 / CCUG 7414 / JCM 2152 / NBRC 15305 / NCIMB 9373 / NCTC 2599 / NRRL B-3711): maf (Q817R9)
- Bacillus cereus (strain B4264): maf (B7HE87)
- Bacillus cereus (strain G9842): maf (B7IIW6)
- Bacillus cereus (strain Q1): maf (B9IZ30)
- Bacillus cereus (strain ZK / E33L): maf (Q633Y9)
- Bacillus cytotoxicus (strain DSM 22905 / CIP 110041 / 391-98 / NVH 391-98): maf (A7GTD6)
- Bacillus licheniformis (strain ATCC 14580 / DSM 13 / JCM 2505 / CCUG 7422 / NBRC 12200 / NCIMB 9375 / NCTC 10341 / NRRL NRS-1264 / Gibson 46): maf (Q65GL2)
- Bacillus mycoides (strain KBAB4) (Bacillus weihenstephanensis): maf (A9VIS9)
- Bacillus pumilus (strain SAFR-032): maf (A8FFU1)
- Bacillus subtilis (strain 168): maf (Q02169)
- Bacillus thuringiensis subsp. konkukian (strain 97-27): maf (Q6HD71)
- Bacillus velezensis (strain DSM 23117 / BGSC 10A6 / LMG 26770 / FZB42) (Bacillus amyloliquefaciens subsp. plantarum): maf (A7Z794)
- Bacteroides fragilis (strain ATCC 25285 / DSM 2151 / CCUG 4856 / JCM 11019 / LMG 10263 / NCTC 9343 / Onslow / VPI 2553 / EN-2): BF3120 (Q5LAQ8)
- Bacteroides fragilis (strain YCH46): BF3281 (Q64R56)
- Bacteroides thetaiotaomicron (strain ATCC 29148 / DSM 2079 / JCM 5827 / CCUG 10774 / NCTC 10582 / VPI-5482 / E50): BT_1676 (Q8A749)
- Bartonella henselae (strain ATCC 49882 / DSM 28221 / CCUG 30454 / Houston 1) (Rochalimaea henselae): BH14130 (Q6G253)
- Bartonella quintana (strain Toulouse) (Rochalimaea quintana): BQ11190 (Q6G132)
- Bdellovibrio bacteriovorus (strain ATCC 15356 / DSM 50701 / NCIMB 9529 / HD100): Bd0469 (Q6MQJ7)
- Bifidobacterium longum (strain NCC 2705): BL1276 (Q8G4U8)
- Bordetella avium (strain 197N): BAV2213 (Q2KYV3)
- Bordetella bronchiseptica (strain ATCC BAA-588 / NCTC 13252 / RB50) (Alcaligenes bronchisepticus): BB1865 (Q7WL84)
- Bordetella parapertussis (strain 12822 / ATCC BAA-587 / NCTC 13253): BPP2416 (Q7W7U4)
- Bordetella pertussis (strain Tohama I / ATCC BAA-589 / NCTC 13251): BP2314 (Q7VWE3)
- Bos taurus (Bovine): ENPP3 (P15396)
- Bradyrhizobium diazoefficiens (strain JCM 10833 / BCRC 13528 / IAM 13628 / NBRC 14792 / USDA 110): blr1259 (Q89V00), blr0638 (Q89WP0)
- Bradyrhizobium sp. (strain BTAi1 / ATCC BAA-1182): BBta_0900 (A5EAG4)
- Brucella abortus (strain 2308): BAB1_0281 (Q2YPC2)
- Brucella abortus biovar 1 (strain 9-941): BruAb1_0276 (Q57FA3)
- Brucella melitensis biotype 1 (strain ATCC 23456 / CCUG 17765 / NCTC 10094 / 16M): BMEI1672 (Q8YF55)
- Brucella suis biovar 1 (strain 1330): maf-1 (Q8G2R6)
- Burkholderia lata (strain ATCC 17760 / DSM 23089 / LMG 22485 / NCIMB 9086 / R18194 / 383): Bcep18194_A5627 (Q39E95)
- Burkholderia mallei (strain ATCC 23344): BMA1890 (Q62II4)
- Burkholderia orbicola (strain AU 1054): Bcen_1688 (Q1BUW3)
- Burkholderia pseudomallei (strain 1710b): BURPS1710b_1378 (Q3JUG5)
- Burkholderia pseudomallei (strain K96243): BPSL1159 (Q63VT5)
- Burkholderia thailandensis (strain ATCC 700388 / DSM 13276 / CCUG 48851 / CIP 106301 / E264): BTH_I1009 (Q2SZT6)
- Caldanaerobacter subterraneus subsp. tengcongensis (strain DSM 15242 / JCM 11007 / NBRC 100824 / MB4) (Thermoanaerobacter tengcongensis): maf (Q8RBC6)
- Caldicellulosiruptor bescii (strain ATCC BAA-1888 / DSM 6725 / KCTC 15123 / Z-1320) (Anaerocellum thermophilum): Athe_1300 (B9MRU6)
- Caldicellulosiruptor saccharolyticus (strain ATCC 43494 / DSM 8903 / Tp8T 6331): Csac_1865 (A4XKL5)
- Campylobacter jejuni (strain RM1221): CJE0614 (Q5HVQ6)
- Campylobacter jejuni subsp. doylei (strain ATCC BAA-1458 / RM4099 / 269.97): JJD26997_1428 (A7H4N2)
- Campylobacter jejuni subsp. jejuni serotype O:2 (strain ATCC 700819 / NCTC 11168): Cj0507 (Q9PI04)
- Campylobacter jejuni subsp. jejuni serotype O:23/36 (strain 81-176): CJJ81176_0535 (A1VYL9)
- Campylobacter jejuni subsp. jejuni serotype O:6 (strain 81116 / NCTC 11828): C8J_0471 (A8FKT3)
- Carboxydothermus hydrogenoformans (strain ATCC BAA-161 / DSM 6008 / Z-2901): CHY_0340 (Q3AF81)
- Caulobacter vibrioides (strain ATCC 19089 / CIP 103742 / CB 15) (Caulobacter crescentus): CC_2342 (Q9A5V5), CC_0002 (Q9AC58)
- Cereibacter sphaeroides (strain ATCC 17023 / DSM 158 / JCM 6121 / CCUG 31486 / LMG 2827 / NBRC 12203 / NCIMB 8253 / ATH 2.4.1.) (Rhodobacter sphaeroides): RHOS4_22300 (Q3J086), RHOS4_28460 (Q3IYH0)
- Chelativorans sp. (strain BNC1): Meso_0186 (Q11LY4)
- Chlamydia abortus (strain DSM 27085 / S26/3) (Chlamydophila abortus): CAB310 (Q5L6G5)
- Chlamydia caviae (strain ATCC VR-813 / DSM 19441 / 03DC25 / GPIC) (Chlamydophila caviae): CCA_00314 (Q823U1)
- Chlamydia felis (strain Fe/C-56) (Chlamydophila felis): CF0689 (Q253S7)
- Chlamydia muridarum (strain MoPn / Nigg): TC_0628 (Q9PK45)
- Chlamydia pneumoniae (Chlamydophila pneumoniae): CPn_0022 (Q9Z9F9)
- Chlamydia trachomatis serovar A (strain ATCC VR-571B / DSM 19440 / HAR-13): CTA_0378 (Q3KM09)
- Chlamydia trachomatis serovar D (strain ATCC VR-885 / DSM 19411 / UW-3/Cx): CT_349 (O84353)
- Chlamydia trachomatis serovar L2 (strain ATCC VR-902B / DSM 19102 / 434/Bu): CTL0603 (B0B7R8)
- Chlamydia trachomatis serovar L2b (strain UCH-1/proctitis): CTLon_0601 (B0BBY3)
- Chlorobaculum parvum (strain DSM 263 / NCIMB 8327) (Chlorobium vibrioforme subsp. thiosulfatophilum): Cpar_1237 (B3QNY9)
- Chlorobaculum tepidum (strain ATCC 49652 / DSM 12025 / NBRC 103806 / TLS) (Chlorobium tepidum): maf (Q8KDS1)
- Chlorobium chlorochromatii (strain CaD3): Cag_1393 (Q3AQS4)
- Chlorobium luteolum (strain DSM 273 / BCRC 81028 / 2530) (Pelodictyon luteolum): Plut_1179 (Q3B3P0)
- Chlorobium phaeovibrioides (strain DSM 265 / 1930) (Prosthecochloris vibrioformis (strain DSM 265)): Cvib_0777 (A4SE83)
- Christiangramia forsetii (strain DSM 17595 / CGMCC 1.15422 / KT0803) (Gramella forsetii): GFO_1813 (A0M2D8)
- Chromobacterium violaceum (strain ATCC 12472 / DSM 30191 / JCM 1249 / CCUG 213 / NBRC 12614 / NCIMB 9131 / NCTC 9757 / MK): CV_0124 (Q7P1T8)
- Chromohalobacter israelensis (strain ATCC BAA-138 / DSM 3043 / CIP 106854 / NCIMB 13768 / 1H11) (Chromohalobacter salexigens): Csal_2237 (Q1QVC0)
- Citrifermentans bemidjiense (strain ATCC BAA-1014 / DSM 16622 / JCM 12645 / Bem) (Geobacter bemidjiensis): Gbem_2708 (B5EHR3)
- Clostridioides difficile (strain 630) (Peptoclostridium difficile): CD630_11430 (Q18B07)
- Clostridium acetobutylicum (strain ATCC 824 / DSM 792 / JCM 1419 / IAM 19013 / LMG 5710 / NBRC 13948 / NRRL B-527 / VKM B-1787 / 2291 / W): CA_C1240 (Q97JN3)
- Clostridium beijerinckii (strain ATCC 51743 / NCIMB 8052) (Clostridium acetobutylicum): Cbei_0489 (A6LQP7)
- Clostridium botulinum (strain 657 / Type Ba4): CLJ_B3262 (C3L3L1)
- Clostridium botulinum (strain ATCC 19397 / Type A): CLB_3029 (A7FXW4)
- Clostridium botulinum (strain Alaska E43 / Type E3): CLH_0546 (B2V089)
- Clostridium botulinum (strain Eklund 17B / Type B): CLL_A0561 (B2TK54)
- Clostridium botulinum (strain Hall / ATCC 3502 / NCTC 13319 / Type A): CBO3004 (A5I684)
- Clostridium botulinum (strain Kyoto / Type A2): CLM_3400 (C1FVY3)
- Clostridium botulinum (strain Langeland / NCTC 10281 / Type F): CLI_3058 (A7GHM0)
- Clostridium botulinum (strain Loch Maree / Type A3): CLK_2388 (B1KZT1)
- Clostridium botulinum (strain Okra / Type B1): CLD_1540 (B1IM03)
- Clostridium kluyveri (strain ATCC 8527 / DSM 555 / NBRC 12016 / NCIMB 10680 / K1): CKL_0864 (A5N6I4)
- Clostridium kluyveri (strain NBRC 12016): CKR_0777 (B9E003)
- Clostridium novyi (strain NT): NT01CX_1686 (A0PZG3)
- Clostridium perfringens (strain 13 / Type A): maf (Q8XIH4)
- Clostridium perfringens (strain ATCC 13124 / DSM 756 / JCM 1290 / NCIMB 6125 / NCTC 8237 / Type A): CPF_2400 (Q0TNG7)
- Clostridium perfringens (strain SM101 / Type A): CPR_2112 (Q0SR36)
- Clostridium tetani (strain Massachusetts / E88): CTC_02076 (Q892M0)
- Colwellia psychrerythraea (strain 34H / ATCC BAA-681) (Vibrio psychroerythus): CPS_4557 (Q47VG7)
- Corynebacterium aurimucosum (strain ATCC 700975 / DSM 44827 / CIP 107346 / CN-1) (Corynebacterium nigricans): cauri_0560 (C3PEA3)
- Corynebacterium diphtheriae (strain ATCC 700971 / NCTC 13129 / Biotype gravis): DIP0654 (Q6NIW2)
- Corynebacterium efficiens (strain DSM 44549 / YS-314 / AJ 12310 / JCM 11189 / NBRC 100395): CE0735 (Q8FRM5)
- Corynebacterium glutamicum (strain ATCC 13032 / DSM 20300 / JCM 1318 / BCRC 11384 / CCUG 27702 / LMG 3730 / NBRC 12168 / NCIMB 10025 / NRRL B-2784 / 534): Cgl0705 (Q8NSH0)
- Corynebacterium glutamicum (strain R): cgR_0825 (A4QC50)
- Corynebacterium jeikeium (strain K411): jk1664 (Q4JTL6)
- Cupriavidus metallidurans (strain ATCC 43123 / DSM 2839 / NBRC 102507 / CH34) (Ralstonia metallidurans): Rmet_0779 (Q1LQB1)
- Cupriavidus pinatubonensis (strain JMP 134 / LMG 1197) (Cupriavidus necator (strain JMP 134)): Reut_A2528 (Q46Y94)
- Cutibacterium acnes (strain DSM 16379 / KPA171202) (Propionibacterium acnes): PPA1709 (Q6A725)
- Cyanophage S-2L (Cyanobacteria phage S-2L): S2L_23 (A0A7U3TBV3)
- Cyanothece sp. (strain PCC 7425 / ATCC 29141): Cyan7425_4892 (B8HN65)
- Cytophaga hutchinsonii (strain ATCC 33406 / DSM 1761 / CIP 103989 / NBRC 15051 / NCIMB 9469 / D465): CHU_1308 (Q11VI6)
- Dechloromonas aromatica (strain RCB): Daro_0172 (Q47JQ0)
- Dehalococcoides mccartyi (strain ATCC BAA-2100 / JCM 16839 / KCTC 5957 / BAV1): DehaBAV1_0949 (A5FQJ4)
- Dehalococcoides mccartyi (strain ATCC BAA-2266 / KCTC 15142 / 195) (Dehalococcoides ethenogenes (strain 195)): DET1120 (Q3Z7G4)
- Dehalococcoides mccartyi (strain CBDB1): cbdbA1046 (Q3ZY38)
- Deinococcus geothermalis (strain DSM 11300 / CIP 105573 / AG-3a): Dgeo_1267 (Q1IYX1)
- Deinococcus radiodurans (strain ATCC 13939 / DSM 20539 / JCM 16871 / CCUG 27074 / LMG 4051 / NBRC 15346 / NCIMB 9279 / VKM B-1422 / R1): DR_1206 (Q9RV24)
- Desulfitobacterium hafniense (strain Y51): DSY3181 (Q24SM2)
- Desulforamulus reducens (strain ATCC BAA-1160 / DSM 100696 / MI-1) (Desulfotomaculum reducens): Dred_2550 (A4J7K7)
- Desulforudis audaxviator (strain MP104C): Daud_1468 (B1I4S1)
- Desulfotalea psychrophila (strain LSv54 / DSM 12343): DP1711 (Q6AMI5)
- Dictyoglomus thermophilum (strain ATCC 35947 / DSM 3960 / H-6-12): DICTH_1299 (B5YF11)
- Dictyoglomus turgidum (strain DSM 6724 / Z-1310): Dtur_1405 (B8E0U2)
- Dictyostelium discoideum (Social amoeba): DDB_G0267852 (Q55G28)
- Ehrlichia canis (strain Jake): Ecaj_0518 (Q3YRV1)
- Ehrlichia chaffeensis (strain ATCC CRL-10679 / Arkansas): ECH_0512 (Q2GGV6)
- Ehrlichia ruminantium (strain Gardel): ERGA_CDS_05250 (Q5FGZ7)
- Ehrlichia ruminantium (strain Welgevonden): Erum5100 (Q5HB21)
- Ehrlichia sennetsu (strain ATCC VR-367 / Miyayama) (Neorickettsia sennetsu): NSE_0881 (Q2GCP9)
- Elusimicrobium minutum (strain Pei191): Emin_0602 (B2KC30)
- Enterobacter sp. (strain 638): nudI (A4WDK7)
- Enterococcus faecalis (strain ATCC 700802 / V583): maf (Q82ZA4)
- Escherichia coli (strain 55989 / EAEC): nudI (B7LAR6)
- Escherichia coli (strain ATCC 8739 / DSM 1576 / NBRC 3972 / NCIMB 8545 / WDCM 00012 / Crooks): nudI (B1IXT6)
- Escherichia coli (strain K12 / DH10B): nudI (B1X8W4)
- Escherichia coli (strain K12 / MC4100 / BW2952): nudI (C4ZU93)
- Escherichia coli (strain K12): yhdE (P25536), nudI (P52006)
- Escherichia coli (strain SE11): nudI (B6I7J4)
- Escherichia coli (strain SMS-3-5 / SECEC): nudI (B1LLK5)
- Escherichia coli (strain UTI89 / UPEC): yceF2 (Q1R692), nudI (Q1R9G4)
- Escherichia coli O127:H6 (strain E2348/69 / EPEC): nudI (B7UFR3)
- Escherichia coli O139:H28 (strain E24377A / ETEC): nudI (A7ZP69)
- Escherichia coli O157:H7: yhdE (P58629), nudI (Q8XE00)
- Escherichia coli O17:K52:H18 (strain UMN026 / ExPEC): nudI (B7N5L6)
- Escherichia coli O1:K1 / APEC: nudI (A1ADA3)
- Escherichia coli O45:K1 (strain S88 / ExPEC): nudI (B7MG18)
- Escherichia coli O6:H1 (strain CFT073 / ATCC 700928 / UPEC): yhdE (Q8FD47), nudI (Q8FFM5)
- Escherichia coli O6:K15:H31 (strain 536 / UPEC): yceF2 (Q0TCL8), nudI (Q0TFJ1)
- Escherichia coli O7:K1 (strain IAI39 / ExPEC): nudI (B7NN72)
- Escherichia coli O8 (strain IAI1): nudI (B7M5T3)
- Escherichia coli O81 (strain ED1a): nudI (B7MXT2)
- Escherichia coli O9:H4 (strain HS): nudI (A8A2B8)
- Escherichia fergusonii (strain ATCC 35469 / DSM 13698 / CCUG 18766 / IAM 14443 / JCM 21226 / LMG 7866 / NBRC 102419 / NCTC 12128 / CDC 0568-73): nudI (B7LM80)
- Exiguobacterium artemiae (strain DSM 17290 / CCUG 55495 / CIP 109462 / JCM 13490 / 255-15) (Exiguobacterium sibiricum): Exig_2117 (B1YJT1)
- Flavobacterium johnsoniae (strain ATCC 17061 / DSM 2064 / JCM 8514 / BCRC 14874 / CCUG 350202 / NBRC 14942 / NCIMB 11054 / UW101) (Cytophaga johnsonae): Fjoh_2955 (A5FFP4)
- Flavobacterium psychrophilum (strain ATCC 49511 / DSM 21280 / CIP 103535 / JIP02/86): FP1422 (A6GZH5)
- Fusobacterium nucleatum subsp. nucleatum (strain ATCC 25586 / DSM 15643 / BCRC 10681 / CIP 101130 / JCM 8532 / KCTC 2640 / LMG 13131 / VPI 4355): FN0759 (Q8RFE6)
- Geobacillus kaustophilus (strain HTA426): maf (Q5KWN2)
- Geobacillus sp. (strain WCH70): maf (C5D5H8)
- Geobacter metallireducens (strain ATCC 53774 / DSM 7210 / GS-15): Gmet_0895 (Q39X87)
- Geobacter sp. (strain M21): GM21_1532 (C6E559)
- Geobacter sulfurreducens (strain ATCC 51573 / DSM 12127 / PCA): GSU2545 (Q74A46)
- Geotalea uraniireducens (strain Rf4) (Geobacter uraniireducens): Gura_3686 (A5G7S1)
- Gloeobacter violaceus (strain ATCC 29082 / PCC 7421): glr2715 (Q7NH22)
- Gloeothece citriformis (strain PCC 7424) (Cyanothece sp. (strain PCC 7424)): PCC7424_1128 (B7KJY0)
- Gluconobacter oxydans (strain 621H) (Gluconobacter suboxydans): GOX1003 (Q5FS71), GOX1038 (Q5FS37)
- Granulibacter bethesdensis (strain ATCC BAA-1260 / CGDNIH1): GbCGDNIH1_1029 (Q0BTC5), GbCGDNIH1_0004 (Q0BWA0)
- Haemophilus ducreyi (strain 35000HP / ATCC 700724): HD_1805 (Q7VKR7)
- Hahella chejuensis (strain KCTC 2396): HCH_05331 (Q2SBH1)
- Halalkalibacterium halodurans (strain ATCC BAA-125 / DSM 18197 / FERM 7344 / JCM 9153 / C-125) (Bacillus halodurans): maf (Q9K8H3)
- Helicobacter pylori (strain ATCC 700392 / 26695) (Campylobacter pylori): HP_1240 (O25838)
- Helicobacter pylori (strain DSM 105292 / G27): HPG27_1184 (B5Z8N5)
- Helicobacter pylori (strain HPAG1): HPAG1_1182 (Q1CS23)
- Helicobacter pylori (strain J99 / ATCC 700824) (Campylobacter pylori J99): jhp_1161 (Q9ZJY6)
- Helicobacter pylori (strain P12): HPP12_1206 (B6JN80)
- Helicobacter pylori (strain Shi470): HPSH_06415 (B2UV03)
- Homo sapiens (Human): ASMTL (O95671), ENPP1 (P22413), ENPP3 (O14638), NUDT15 (Q9NV35)
- Hydrogenovibrio crunogenus (strain DSM 25203 / XCL-2) (Thiomicrospira crunogena): Tcr_1507 (Q31FH4)
- Hyphomonas neptunium (strain ATCC 15444): HNE_1355 (Q0C2H1), HNE_0002 (Q0C6A7)
- Idiomarina loihiensis (strain ATCC BAA-735 / DSM 15497 / L2-TR): IL0384 (Q5QWE2)
- Jannaschia sp. (strain CCS1): Jann_0197 (Q28VZ8), Jann_2870 (Q28NC5)
- Klebsiella pneumoniae subsp. pneumoniae (strain ATCC 700721 / MGH 78578): nudI (A6TBV3)
- Klebsiella variicola (strain 342) (Klebsiella pneumoniae): nudI (B5XNX5)
- Koribacter versatilis (strain Ellin345): Acid345_0240 (Q1IV55)
- Lachnoclostridium phytofermentans (strain ATCC 700394 / DSM 18823 / ISDg) (Clostridium phytofermentans): Cphy_1933 (A9KHL6)
- Lacticaseibacillus casei (strain BL23) (Lactobacillus casei): LCABL_24150 (B3W9W2)
- Lacticaseibacillus paracasei (strain ATCC 334 / BCRC 17002 / CCUG 31169 / CIP 107868 / KCTC 3260 / NRRL B-441) (Lactobacillus paracasei): LSEI_2233 (Q035Z4)
- Latilactobacillus sakei subsp. sakei (strain 23K) (Lactobacillus sakei subsp. sakei): LCA_0364 (Q38YR2)
- Lawsonia intracellularis (strain PHE/MN1-00): LI0702 (Q1MQH1)
- Legionella pneumophila (strain Corby): LPC_1522 (A5IDM1)
- Legionella pneumophila (strain Lens): lpl2014 (Q5WV03)
- Legionella pneumophila (strain Paris): lpp2019 (Q5X3L5)
- Legionella pneumophila subsp. pneumophila (strain Philadelphia 1 / ATCC 33152 / DSM 7513): lpg2036 (Q5ZTX2)
- Leifsonia xyli subsp. xyli (strain CTCB07): Lxx04750 (Q6AGN3)
- Leptospira biflexa serovar Patoc (strain Patoc 1 / ATCC 23582 / Paris): LEPBI_I0014 (B0SK44)
- Leptospira biflexa serovar Patoc (strain Patoc 1 / Ames): LBF_0016 (B0S919)
- Leptospira borgpetersenii serovar Hardjo-bovis (strain JB197): LBJ_3012 (Q04NX0)
- Leptospira borgpetersenii serovar Hardjo-bovis (strain L550): LBL_2976 (Q04XA6)
- Leptospira interrogans serogroup Icterohaemorrhagiae serovar Lai (strain 56601): LA_0017 (Q8FA20)
- Leptospira interrogans serogroup Icterohaemorrhagiae serovar copenhageni (strain Fiocruz L1-130): LIC_10016 (Q72WC1)
- Maricaulis maris (strain MCS10) (Caulobacter maris): Mmar10_1131 (Q0AQL3), Mmar10_2975 (Q0AKD7)
- Mesorhizobium japonicum (strain LMG 29417 / CECT 9101 / MAFF 303099) (Mesorhizobium loti (strain MAFF 303099)): mll6452 (Q989F1)
- Methanococcoides burtonii (strain DSM 6242 / NBRC 107633 / OCM 468 / ACE-M): Mbur_2269 (Q12TU6)
- Methanosarcina acetivorans (strain ATCC 35395 / DSM 2834 / JCM 12185 / C2A): MA_0748 (Q8TSP7)
- Methanosarcina barkeri (strain Fusaro / DSM 804): Mbar_A1652 (Q46BZ6)
- Methanosarcina mazei (strain ATCC BAA-159 / DSM 3647 / Goe1 / Go1 / JCM 11833 / OCM 88) (Methanosarcina frisia): MM_1910 (Q8PVQ2)
- Methylobacillus flagellatus (strain ATCC 51484 / DSM 6875 / VKM B-1610 / KT): Mfla_2113 (Q1GZF7)
- Methylococcus capsulatus (strain ATCC 33009 / NCIMB 11132 / Bath): MCA0378 (Q60BT7)
- Microcystis aeruginosa (strain NIES-843 / IAM M-2473): MAE_24240 (B0JH94)
- Moorella thermoacetica (strain ATCC 39073 / JCM 9320): Moth_0535 (Q2RL24)
- Mus musculus (Mouse): Enpp1 (P06802), Enpp3 (Q6DYE8), Nudt15 (Q8BG93)
- Mycobacterium bovis (strain ATCC BAA-935 / AF2122/97): BQ2027_MB3310 (Q7TWT7)
- Mycobacterium bovis (strain BCG / Pasteur 1173P2): BCG_3311 (A1KNT4)
- Mycobacterium bovis (strain BCG / Tokyo 172 / ATCC 35737 / TMC 1019): JTY_3307 (C1AH56)
- Mycobacterium leprae (strain Br4923): MLBr00729 (B8ZUX8)
- Mycobacterium leprae (strain TN): ML0729 (Q49670)
- Mycobacterium marinum (strain ATCC BAA-535 / M): MMAR_1254 (B2HEK5)
- Mycobacterium sp. (strain JLS): Mjls_1328 (A3PW53)
- Mycobacterium sp. (strain KMS): Mkms_1309 (A1UCG3)
- Mycobacterium sp. (strain MCS): Mmcs_1292 (Q1BCI0)
- Mycobacterium tuberculosis (strain ATCC 25177 / H37Ra): MRA_3323 (A5U7V6)
- Mycobacterium tuberculosis (strain ATCC 25618 / H37Rv): Rv3282 (P9WK27)
- Mycobacterium tuberculosis (strain CDC 1551 / Oshkosh): MT3381 (P9WK26)
- Mycobacterium ulcerans (strain Agy99): MUL_2634 (A0PRJ3)
- Mycolicibacterium gilvum (strain PYR-GCK) (Mycobacterium gilvum (strain PYR-GCK)): Mflv_4776 (A4TF31)
- Mycolicibacterium paratuberculosis (strain ATCC BAA-968 / K-10) (Mycobacterium paratuberculosis): MAP_3401 (Q73UG7)
- Mycolicibacterium smegmatis (strain ATCC 700084 / mc(2)155) (Mycobacterium smegmatis): MSMEG_1811 (A0QTE5)
- Mycolicibacterium vanbaalenii (strain DSM 7251 / JCM 13017 / BCRC 16820 / KCTC 9966 / NRRL B-24157 / PYR-1) (Mycobacterium vanbaalenii): Mvan_1674 (A1T5Q3)
- Myxococcus xanthus (strain DK1622): MXAN_2642 (Q1D912), MXAN_1986 (Q1DAV2)
- Neisseria gonorrhoeae (strain ATCC 700825 / FA 1090): NGO_0180 (Q5FA52)
- Neisseria meningitidis serogroup A / serotype 4A (strain DSM 15465 / Z2491): NMA0802 (Q9JVK3)
- Neisseria meningitidis serogroup B (strain ATCC BAA-335 / MC58): NMB0598 (Q9K0J8)
- Nitratidesulfovibrio vulgaris (strain ATCC 29579 / DSM 644 / CCUG 34227 / NCIMB 8303 / VKM B-1760 / Hildenborough) (Desulfovibrio vulgaris): DVU_0527 (Q72EP2)
- Nitratiruptor sp. (strain SB155-2): NIS_1525 (A6Q573)
- Nitrobacter hamburgensis (strain DSM 10229 / NCIMB 13809 / X14): Nham_0292 (Q1QRF9), Nham_0113 (Q1QRY3)
- Nitrobacter winogradskyi (strain ATCC 25391 / DSM 10237 / CIP 104748 / NCIMB 11846 / Nb-255): Nwi_0277 (Q3SVZ7), Nwi_0103 (Q3SWH0)
- Nitrosococcus oceani (strain ATCC 19707 / BCRC 17464 / JCM 30415 / NCIMB 11848 / C-107): Noc_2658 (Q3J7T5)
- Nitrosomonas europaea (strain ATCC 19718 / CIP 103999 / KCTC 2705 / NBRC 14298): NE0356 (Q82XC7)
- Nitrosospira multiformis (strain ATCC 25196 / NCIMB 11849 / C 71): Nmul_A0363 (Q2YC50)
- Nocardia farcinica (strain IFM 10152): NFA_9920 (Q5Z154)
- Nostoc punctiforme (strain ATCC 29133 / PCC 73102): Npun_F5518 (B2J6P8)
- Nostoc sp. (strain PCC 7120 / SAG 25.82 / UTEX 2576): all3075 (P58632)
- Novosphingobium aromaticivorans (strain ATCC 700278 / DSM 12444 / CCUG 56034 / CIP 105152 / NBRC 16084 / F199): Saro_1057 (Q2G9H1), Saro_0116 (Q2GC58)
- Oleidesulfovibrio alaskensis (strain ATCC BAA-1058 / DSM 17464 / G20) (Desulfovibrio alaskensis): Dde_0640 (Q315F5)
- Orientia tsutsugamushi (strain Boryong) (Rickettsia tsutsugamushi): OTBS_0250 (A5CCC1)
- Parabacteroides distasonis (strain ATCC 8503 / DSM 20701 / CIP 104284 / JCM 5825 / NCTC 11152): BDI_0169 (A6L8E5)
- Paraburkholderia xenovorans (strain LB400): Bxeno_A1178 (Q142M3)
- Paramagnetospirillum magneticum (strain ATCC 700264 / AMB-1) (Magnetospirillum magneticum): amb3338 (Q2W1Y3), amb4548 (Q2VYH3)
- Parasynechococcus marenigrum (strain WH8102): SYNW1702 (Q7U5K1)
- Pasteurella multocida (strain Pm70): PM1268 (Q9CLG6)
- Pectobacterium atrosepticum (strain SCRI 1043 / ATCC BAA-672) (Erwinia carotovora subsp. atroseptica): ECA0270 (Q6DAI3)
- Pelagibacter ubique (strain HTCC1062): SAR11_0342 (Q4FNS4)
- Pelodictyon phaeoclathratiforme (strain DSM 5477 / BU-1): Ppha_1527 (B4SA80)
- Pelotomaculum thermopropionicum (strain DSM 13744 / JCM 10971 / SI): PTH_0815 (A5D426)
- Phocaeicola vulgatus (strain ATCC 8482 / DSM 1447 / JCM 5826 / CCUG 4940 / NBRC 14291 / NCTC 11154) (Bacteroides vulgatus): BVU_2498 (A6L391)
- Photobacterium profundum (strain SS9): PBPRA3267 (Q6LMA4)
- Photorhabdus laumondii subsp. laumondii (strain DSM 15139 / CIP 105565 / TT01) (Photorhabdus luminescens subsp. laumondii): plu4068 (Q7N035)
- Polaromonas sp. (strain JS666 / ATCC BAA-500): Bpro_1974 (Q12C38)
- Pongo abelii (Sumatran orangutan) (Pongo pygmaeus abelii): ENPP3 (Q5R5M5)
- Porphyromonas gingivalis (strain ATCC 33277 / DSM 20709 / CIP 103683 / JCM 12257 / NCTC 11834 / 2561): PGN_0695 (B2RIL9)
- Porphyromonas gingivalis (strain ATCC BAA-308 / W83): maf (Q7MWG0)
- Prochlorococcus marinus (strain AS9601): A9601_13361 (A2BS59)
- Prochlorococcus marinus (strain MIT 9215): P9215_13651 (A8G5U9)
- Prochlorococcus marinus (strain MIT 9301): P9301_13511 (A3PDZ9)
- Prochlorococcus marinus (strain MIT 9303): P9303_08381 (A2C7X9)
- Prochlorococcus marinus (strain MIT 9312): PMT9312_1258 (Q319X8)
- Prochlorococcus marinus (strain MIT 9313): PMT_1181 (Q7V6H8)
- Prochlorococcus marinus (strain NATL1A): NATL1_16091 (A2C3V6)
- Prochlorococcus marinus (strain NATL2A): PMN2A_0769 (Q46JR8)
- Prochlorococcus marinus (strain SARG / CCMP1375 / SS120): maf (Q7VB43)
- Prochlorococcus marinus subsp. pastoris (strain CCMP1986 / NIES-2087 / MED4): PMM1159 (Q7V0U3)
- Protochlamydia amoebophila (strain UWE25): pc0610 (Q6MDL5)
- Pseudoalteromonas atlantica (strain T6c / ATCC BAA-1087): Patl_0186 (Q15ZH0)
- Pseudoalteromonas translucida (strain TAC 125): PSHAa2679 (Q3IFH5)
- Pseudomonas aeruginosa (strain ATCC 15692 / DSM 22644 / CIP 104116 / JCM 14847 / LMG 12228 / 1C / PRS 101 / PAO1): PA4478 (Q9HVU3)
- Pseudomonas fluorescens (strain ATCC BAA-477 / NRRL B-23932 / Pf-5): PFL_0899 (Q4KIA3)
- Pseudomonas fluorescens (strain Pf0-1): Pfl01_0841 (Q3KI22)
- Pseudomonas putida (strain ATCC 47054 / DSM 6125 / CFBP 8728 / NCIMB 11950 / KT2440): maf-1 (Q88PB4)
- Pseudomonas savastanoi pv. phaseolicola (strain 1448A / Race 6) (Pseudomonas syringae pv. phaseolicola (strain 1448A / Race 6)): PSPPH_4169 (Q48E97)
- Pseudomonas syringae pv. syringae (strain B728a): Psyr_4160 (Q4ZNT2)
- Pseudomonas syringae pv. tomato (strain ATCC BAA-871 / DC3000): maf-2 (Q87WS4)
- Psychrobacter arcticus (strain DSM 17307 / VKM B-2377 / 273-4): Psyc_0486 (Q4FUF9)
- Psychrobacter cryohalolentis (strain ATCC BAA-1226 / DSM 17306 / VKM B-2378 / K5): Pcryo_0481 (Q1QDI9)
- Pyrococcus abyssi (strain GE5 / Orsay): PYRAB17160 (Q9UXZ1)
- Pyrococcus furiosus (strain ATCC 43587 / DSM 3638 / JCM 8422 / Vc1): PF0216 (Q8U476)
- Pyrococcus horikoshii (strain ATCC 700860 / DSM 12428 / JCM 9974 / NBRC 100139 / OT-3): PH1941 (O59604)
- Ralstonia nicotianae (strain ATCC BAA-1114 / GMI1000) (Ralstonia solanacearum): RSc2196 (P58634)
- Rattus norvegicus (Rat): Enpp1 (Q924C3), Enpp3 (P97675)
- Rhizobium etli (strain ATCC 51251 / DSM 11541 / JCM 21823 / NBRC 15573 / CFN 42): RHE_CH00585 (Q2KCN4)
- Rhizobium johnstonii (strain DSM 114642 / LMG 32736 / 3841) (Rhizobium leguminosarum bv. viciae): RL0617 (Q1MLP2)
- Rhizobium meliloti (strain 1021) (Ensifer meliloti) (Sinorhizobium meliloti): R00615 (Q92S22)
- Rhodococcus erythropolis (strain PR4 / NBRC 100887): RER_21290 (C0ZWV2)
- Rhodococcus jostii (strain RHA1): RHA1_ro06290 (Q0S319)
- Rhodococcus opacus (strain B4): ROP_63540 (C1B1A6)
- Rhodopirellula baltica (strain DSM 10527 / NCIMB 13988 / SH1): RB1703 (Q7UWY8)
- Rhodopseudomonas palustris (strain ATCC BAA-98 / CGA009): RPA4527 (Q6N181), RPA0299 (Q6ND10)
- Rhodopseudomonas palustris (strain BisB18): RPC_4414 (Q20Y49), RPC_0295 (Q21CL6)
- Rhodopseudomonas palustris (strain BisB5): RPD_4276 (Q130J6), RPD_0425 (Q13E26)
- Rhodopseudomonas palustris (strain HaA2): RPB_4346 (Q2IRX7), RPB_0396 (Q2J353)
- Rhodospirillum rubrum (strain ATCC 11170 / ATH 1.1.1 / DSM 467 / LMG 4362 / NCIMB 8255 / S1): Rru_A2768 (Q2RQN0), Rru_A3614 (Q2RN87)
- Rickettsia africae (strain ESF-5): RAF_ORF1157 (C3PLU6)
- Rickettsia akari (strain Hartford): A1C_06305 (A8GQ13)
- Rickettsia bellii (strain OSU 85-389): A1I_07195 (A8GXY9)
- Rickettsia bellii (strain RML369-C): RBE_0143 (Q1RK90)
- Rickettsia canadensis (strain McKiel): A1E_05240 (A8F031)
- Rickettsia conorii (strain ATCC VR-613 / Malish 7): RC1266 (Q92G57)
- Rickettsia felis (strain ATCC VR-1525 / URRWXCal2) (Rickettsia azadi): RF_1293 (Q4UJZ5)
- Rickettsia peacockii (strain Rustic): RPR_05215 (C4K258)
- Rickettsia prowazekii (strain Madrid E): RP815 (Q9ZCE2)
- Rickettsia rickettsii (strain Iowa): RrIowa_1484 (B0BVE4)
- Rickettsia rickettsii (strain Sheila Smith): A1G_06950 (A8GTV6)
- Rickettsia typhi (strain ATCC VR-144 / Wilmington): RT0803 (Q68VT4)
- Rippkaea orientalis (strain PCC 8801 / RF-1) (Cyanothece sp. (strain PCC 8801)): PCC8801_2532 (B7K400)
- Roseobacter denitrificans (strain ATCC 33942 / OCh 114) (Erythrobacter sp. (strain OCh 114)) (Roseobacter denitrificans): RD1_1686 (Q169N3), RD1_0437 (Q16CZ1)
- Rubrobacter xylanophilus (strain DSM 9941 / JCM 11954 / NBRC 16129 / PRD-1): Rxyl_1531 (Q1AVT5)
- Ruegeria pomeroyi (strain ATCC 700808 / DSM 15171 / DSS-3) (Silicibacter pomeroyi): SPOA0078 (Q5LLE9), SPO3892 (Q5LLN0)
- Ruegeria sp. (strain TM1040) (Silicibacter sp.): TM1040_3556 (Q1GLE1), TM1040_2861 (Q1GCM3)
- Ruminiclostridium cellulolyticum (strain ATCC 35319 / DSM 5812 / JCM 6584 / H10) (Clostridium cellulolyticum): Ccel_2565 (B8I6Q1)
- Saccharomyces cerevisiae (strain ATCC 204508 / S288c) (Baker's yeast): NPP1 (P25353), NPP2 (P39997), YOR111W (Q99210)
- Saccharophagus degradans (strain 2-40 / ATCC 43961 / DSM 17024): Sde_3189 (Q21FT3)
- Saccharopolyspora erythraea (strain ATCC 11635 / DSM 40517 / JCM 4748 / NBRC 13426 / NCIMB 8594 / NRRL 2338): SACE_6507 (A4FNQ1)
- Salinibacter ruber (strain DSM 13855 / M31): SRU_0763 (Q2S4I1)
- Salinispora tropica (strain ATCC BAA-916 / DSM 44818 / JCM 13857 / NBRC 105044 / CNB-440): Strop_0851 (A4X378)
- Salmonella agona (strain SL483): nudI (B5EZH4)
- Salmonella arizonae (strain ATCC BAA-731 / CDC346-86 / RSK2980): nudI (A9MJC8)
- Salmonella choleraesuis (strain SC-B67): yceF2 (Q57J97), nudI (Q57M59)
- Salmonella dublin (strain CT_02021853): nudI (B5FNT5)
- Salmonella enteritidis PT4 (strain P125109): nudI (B5R268)
- Salmonella gallinarum (strain 287/91 / NCTC 13346): nudI (B5RCC0)
- Salmonella heidelberg (strain SL476): nudI (B4TBG2)
- Salmonella newport (strain SL254): nudI (B4SYW7)
- Salmonella paratyphi A (strain AKU_12601): nudI (B5BCQ0)
- Salmonella paratyphi A (strain ATCC 9150 / SARB42): yceF2 (Q5PJV0), nudI (Q5PC77)
- Salmonella paratyphi B (strain ATCC BAA-1250 / SPB7): nudI (A9N5B7)
- Salmonella paratyphi C (strain RKS4594): nudI (C0Q073)
- Salmonella phage PMBT28: A0A2L0V161
- Salmonella schwarzengrund (strain CVM19633): nudI (B4TPH8)
- Salmonella typhi: yhdE (P58631), nudI (Q8Z544)
- Salmonella typhimurium (strain LT2 / SGSC1412 / ATCC 700720): yhdE (P58630), nudI (Q8ZNF5)
- Schizosaccharomyces pombe (strain 972 / ATCC 24843) (Fission yeast): SPAC3G6.03c (O14141)
- Shewanella denitrificans (strain OS217 / ATCC BAA-1090 / DSM 15013): Sden_3331 (Q12IW9)
- Shewanella frigidimarina (strain NCIMB 400): Sfri_3735 (Q07WQ2)
- Shewanella oneidensis (strain ATCC 700550 / JCM 31522 / CIP 106686 / LMG 19005 / NCIMB 14063 / MR-1): SO_4095 (Q8EA14)
- Shewanella sp. (strain MR-4): Shewmr4_3469 (Q0HEI2)
- Shewanella sp. (strain MR-7): Shewmr7_0482 (Q0HZH0)
- Shigella boydii serotype 4 (strain Sb227): yceF2 (Q31WB6)
- Shigella dysenteriae serotype 1 (strain Sd197): yceF (Q32B92)
- Shigella flexneri: yhdE (Q83JE1), nudI (Q83KB9)
- Shigella flexneri serotype 5b (strain 8401): nudI (Q0T2N2)
- Shigella sonnei (strain Ss046): yceF2 (Q3YX01), nudI (Q3YZV5)
- Shouchella clausii (strain KSM-K16) (Alkalihalobacillus clausii): maf (Q5WEQ9)
- Sphingopyxis alaskensis (strain DSM 13593 / LMG 18877 / RB2256) (Sphingomonas alaskensis): Sala_1915 (Q1GRU5), Sala_2841 (Q1GP76)
- Staphylothermus marinus (strain ATCC 43588 / DSM 3639 / JCM 9404 / F1): Smar_0734 (A3DMH6)
- Streptomyces avermitilis (strain ATCC 31267 / DSM 46492 / JCM 5070 / NBRC 14893 / NCIMB 12804 / NRRL 8165 / MA-4680): SAV_3335 (Q82I23)
- Streptomyces coelicolor (strain ATCC BAA-471 / A3(2) / M145): SCO4923 (Q9EWV6)
- Symbiobacterium thermophilum (strain DSM 24528 / JCM 14929 / IAM 14863 / T): STH370 (Q67SI8)
- Synechococcus elongatus (strain ATCC 33912 / PCC 7942 / FACHB-805) (Anacystis nidulans R2): Synpcc7942_0209 (Q31RS8)
- Synechococcus sp. (strain ATCC 27144 / PCC 6301 / SAUG 1402/1) (Anacystis nidulans): syc1303_d (Q5N2H7)
- Synechococcus sp. (strain CC9311): sync_0895 (Q0IBR4)
- Synechococcus sp. (strain CC9605): Syncc9605_0768 (Q3ALJ5)
- Synechococcus sp. (strain CC9902): Syncc9902_1594 (Q3AWW1)
- Synechococcus sp. (strain JA-2-3B'a(2-13)) (Cyanobacteria bacterium Yellowstone B-Prime): CYB_0709 (Q2JNH4)
- Synechococcus sp. (strain JA-3-3Ab) (Cyanobacteria bacterium Yellowstone A-Prime): CYA_0360 (Q2JXB4)
- Synechococcus sp. (strain WH7803): SynWH7803_1656 (A5GMB7)
- Synechocystis sp. (strain ATCC 27184 / PCC 6803 / Kazusa): sll0905 (P74331)
- Syntrophomonas wolfei subsp. wolfei (strain DSM 2245B / Goettingen): Swol_1643 (Q0AWG2)
- Syntrophotalea carbinolica (strain DSM 2380 / NBRC 103641 / GraBd1) (Pelobacter carbinolicus): Pcar_0404 (Q3A7I0)
- Syntrophus aciditrophicus (strain SB): SYNAS_11200 (Q2LSD6)
- Thermoanaerobacter pseudethanolicus (strain ATCC 33223 / 39E) (Clostridium thermohydrosulfuricum): Teth39_1454 (B0KAE1)
- Thermoanaerobacter sp. (strain X514): Teth514_2136 (B0K437)
- Thermococcus gammatolerans (strain DSM 15229 / JCM 11827 / EJ3): TGAM_1933 (C5A216)
- Thermococcus kodakarensis (strain ATCC BAA-918 / JCM 12380 / KOD1) (Pyrococcus kodakaraensis (strain KOD1)): TK0954 (Q5JI98)
- Thermococcus onnurineus (strain NA1): TON_1078 (B6YWV3)
- Thermomicrobium roseum (strain ATCC 27502 / DSM 5159 / P-2): trd_0215 (B9KXM8)
- Thermosipho africanus (strain TCF52B): THA_448 (B7IFS5)
- Thermosipho melanesiensis (strain DSM 12029 / CIP 104789 / BI429): Tmel_0214 (A6LJI7)
- Thermosynechococcus vestitus (strain NIES-2133 / IAM M-273 / BP-1): tlr1302 (Q8DJC5)
- Thermotoga maritima (strain ATCC 43589 / DSM 3109 / JCM 10099 / NBRC 100826 / MSB8): mazG (Q9X015), TM_1556 (Q9X1P2)
- Thermotoga petrophila (strain ATCC BAA-488 / DSM 13995 / JCM 10881 / RKU-1): Tpet_1236 (A5IM27)
- Thermotoga sp. (strain RQ2): TRQ2_1219 (B1LB65)
- Thermus thermophilus (strain ATCC 27634 / DSM 579 / HB8): TTHA1188 (Q5SJ26)
- Thermus thermophilus (strain ATCC BAA-163 / DSM 7039 / HB27): TT_C0825 (Q72JE7)
- Thiobacillus denitrificans (strain ATCC 25259 / T1): Tbd_2438 (Q3SG65)
- Treponema denticola (strain ATCC 35405 / DSM 14222 / CIP 103919 / JCM 8153 / KCTC 15104): TDE_2348 (Q73K74)
- Trichodesmium erythraeum (strain IMS101): Tery_0163 (Q11A17)
- Trichormus variabilis (strain ATCC 29413 / PCC 7937) (Anabaena variabilis): Ava_0836 (Q3MEX6)
- Triticum aestivum (Wheat): NPP (D9YT79), A0A3B6EFE3
- Vibrio cholerae serotype O1 (strain ATCC 39315 / El Tor Inaba N16961): VC_0418 (Q9KUU7)
- Vibrio parahaemolyticus serotype O3:K6 (strain RIMD 2210633): VP2688 (Q87LC4)
- Vibrio vulnificus (strain CMCP6): VV1_1452 (Q8DCG8)
- Vibrio vulnificus (strain YJ016): VV2931 (Q7MHE0)
- Wolbachia pipientis subsp. Culex pipiens (strain wPip): WP0036 (B3CL80)
- Wolbachia pipientis wMel: WD_0333 (Q73I47)
- Wolbachia sp. subsp. Brugia malayi (strain TRS): Wbm0192 (Q5GT91)
- Wolbachia sp. subsp. Drosophila simulans (strain wRi): WRi_004530 (C0R2U8)
- Xanthomonas campestris pv. campestris (strain 8004): XC_1506 (Q4UWJ9)
- Xanthomonas campestris pv. campestris (strain ATCC 33913 / DSM 3586 / NCPPB 528 / LMG 568 / P 25): XCC2610 (Q8P7K1)
- Xanthomonas citri pv. citri (strain 306): XAC2771 (Q8PIX4)
- Xanthomonas euvesicatoria pv. vesicatoria (strain 85-10) (Xanthomonas campestris pv. vesicatoria): XCV2928 (Q3BRF4)
- Xanthomonas oryzae pv. oryzae (strain KACC10331 / KXO85): XOO3316 (Q5GXK1)
- Xanthomonas oryzae pv. oryzae (strain MAFF 311018): XOO3131 (Q2P0P1)
- Xylella fastidiosa (strain 9a5c): XF_1124 (Q9PEA4)
- Xylella fastidiosa (strain M23): XfasM23_0408 (B2I858)
- Xylella fastidiosa (strain Temecula1 / ATCC 700964): PD_0415 (Q87EA3)
- Yersinia pestis: YPO3668 (P58636)
- Yersinia pestis bv. Antiqua (strain Antiqua): YPA_3681 (Q1C1M9)
- Yersinia pestis bv. Antiqua (strain Nepal516): YPN_3503 (Q1CDV0)
- Yersinia pseudotuberculosis serotype I (strain IP32953): YPTB3562 (Q665F6)
- Zymomonas mobilis subsp. mobilis (strain ATCC 31821 / ZM4 / CP4): ZMO1013 (Q5NNS3), ZMO0043 (Q5NRI7)

This is EC 3.6.1.9, nucleotide diphosphatase.
Other names: dinucleotide nucleotidohydrolase; nucleoside-triphosphate diphosphatase; nucleotide pyrophosphatase
Class: Hydrolases (EC 3.-.-.-) > Acting on acid anhydrides (EC 3.6.-.-) > In phosphorus-containing anhydrides (EC 3.6.1.-)
Comments:
- The enzyme preferentially hydrolyzes ATP, but can also hydrolyze other nucleoside 5' triphosphates such as GTP, CTP, TTP and UTP to their corresponding monophosphates.
- In vitro the enzyme also acts as a nucleotidohydrolase on ADP, NAD(+), NADP(+), FAD, and CoA.
- Formerly EC 3.6.1.19.
